Reaction: 20-Hydroxyecdysone <=> 20,26-Dihydroxyecdysone
KEGG reaction R08143

## Equation
20-Hydroxyecdysone <=> 20,26-Dihydroxyecdysone

## Compounds
* 20-Hydroxyecdysone (C02633, C27H44O7)
* 20,26-Dihydroxyecdysone (C16500, C27H44O8)

## Substrate-product pairs
* 20-Hydroxyecdysone / 20,26-Dihydroxyecdysone (RC01693)

## Pathways
* Insect hormone biosynthesis (map00981)

## Enzymes
* (EC 1.14.-.-)

## Orthologs
* 26-hydroxylase (CYP18A1, K14985)

## Comment
* 26-hydroxylase
